D-alanine biosynthesis in Shigella boydii serotype 4 (strain Sb227)

Class: Amino-acid biosynthesis

Sub-pathway: D-alanine from L-alanine
Step 1 of 1: Alanine racemase, gene alr (SBO_4064), UniProt Q31TW1, EC 5.1.1.1
  L-alanine = D-alanine [RHEA:20249]
  Cofactors: pyridoxal 5'-phosphate
  Function: Catalyzes the interconversion of L-alanine and D-alanine. May also act on other amino acids.
  Evidence for the pathway: by sequence model
